ZNF8 (zinc finger protein 8)
Homo sapiens, CollecTRI

Content: signed transcription factor to target gene interactions collected from curated and text-mined resources

Repressed targets (2):
- BMP1 (bone morphogenetic protein 1): NTNU curated; PMID 12370310
- TGFB1 (transforming growth factor beta 1): ExTRI, NTNU curated; PMID 12370310
